EC 1.14.14.95: germacrene A hydroxylase

Class: Oxidoreductases (EC 1.-.-.-) > Acting on paired donors, with incorporation or reduction of molecular oxygen. The oxygen incorporated need not be derived from O2 (EC 1.14.-.-) > With reduced flavin or flavoprotein as one donor, and incorporation of one atom of oxygen (EC 1.14.14.-)
Reaction catalysed:
- (+)-(R)-germacrene A + 3 reduced [NADPH--hemoprotein reductase] + 3 O2 = germacra-1(10),4,11(13)-trien-12-oate + 3 oxidized [NADPH--hemoprotein reductase] + 4 H2O + 4 H(+)
Rhea reactions: (+)-(R)-germacrene A + 3 reduced [NADPH--hemoprotein reductase] + 3 O2 = germacra-1(10),4,11(13)-trien-12-oate + 3 oxidized [NADPH--hemoprotein reductase] + 4 H2O + 4 H(+) (RHEA:30303)
Comments:
- A cytochrome P450 (heme-thiolate) protein.
- This plant enzyme catalyzes three steps in a pathway that leads to the biosynthesis of many sesquiterpenoid lactones.
- Formerly EC 1.1.1.314 and EC 1.14.13.123.
Cofactors recorded on its proteins: heme (5)
Pathways recorded on its proteins:
- Secondary metabolite biosynthesis; terpenoid biosynthesis (6)

Swiss-Prot proteins (6 in 6 organisms):
- Barnadesia spinosa (Spiny barnadesia): GAO (D5JBX1)
- Cichorium intybus (Chicory): D5JBW8
- Dolomiaea costus (Costus) (Saussurea costus): GAO (D5JBW9)
- Helianthus annuus (Common sunflower): GAO (D5JBX0)
- Lactuca sativa (Garden lettuce): GAO1 (D5J9U8)
- Tanacetum parthenium (Feverfew) (Matricaria parthenium): X2JI34
